Synthesis and biosynthesis of aeruginosamide B (1)
Enzymatic N- and C-protection in cyanobactin RiPP natural products. Debosmita Sardar, et al. J Am Chem Soc. ;139(8):2884-2887. PMC5764894, F2

Synthesis and biosynthesis of aeruginosamide B (1). Blue arrows indicate steps that worked using recombinant enzymes and pure chemicals. Red dashed arrows indicate minimal (or no) reactions. The metabolic pathway was determined on the basis of these reactions and previous knowledge of cyanobactin biosynthesis. At bottom are shown mass spectra [M+H]+ of species 4–7. Additional data in: and .
